Kinetic measurements of one enzymatic reaction
Tetrahymena pyriformis: 20alpha-hydroxysteroid dehydrogenase (EC 1.1.1.149), P35430. Source: Purification and characterization of a novel dimeric 20 alpha-hydroxysteroid dehydrogenase from Tetrahymena pyriformis (PMID 8280099).
  - forward direction; rate law Michaelis-Menten; recombinant; pH 6.5, 25 °C; Vmax 3.367e-05 mol s^-1 g^-1, Km(17alpha,21-Dihydroxy-5beta-pregnane-3,20-dione) 2.2e-05 M, concentration(NADPH) 0.0001 M, Vmax/Km(17alpha,21-Dihydroxy-5beta-pregnane-3,20-dione) 1.5 l g^-1 s^-1

Reaction: H+ + NADPH + 17alpha,21-Dihydroxy-5beta-pregnane-3,20-dione <-> NADP+ + 17alpha,20alpha,21-Trihydroxy-5beta-pregnane-3-one (SABIO-RK)